iECO111_1330: Nucleotide Salvage Pathway
Organism: Escherichia coli O111:H- str. 11128
140 reactions and 77 genes.

- 2',3'-Cyclic UMP + H2O -> 3 UMP + H+ in the periplasm. 2',3'-cyclic-nucleotide phosphodiesterase (UMP) (periplasm) (EC 3.1.4.16), encoded by cpdB. Rhea 27879, 27881; KEGG R03538; MetaNetX MNXR94723.
- 3 UMP + H2O -> Phosphate + Uridine in the periplasm. 3'-nucleotidase (UMP) (periplasm) (EC 3.1.3.6), encoded by cpdB. Rhea 27891, 27890; KEGG R01877; MetaNetX MNXR94932.
- 2',3'-Cyclic CMP + H2O -> 3 CMP + H+ in the periplasm. 2',3'-cyclic-nucleotide phosphodiesterase (CMP) (periplasm) (EC 3.1.4.16), encoded by cpdB. Rhea 27882, 27884; KEGG R03929; MetaNetX MNXR94724.
- 3 CMP + H2O -> Cytidine + Phosphate in the periplasm. 3'-nucleotidase (CMP) (periplasm) (EC 3.1.3.6), encoded by cpdB. Rhea 27895, 27897; KEGG R02370; MetaNetX MNXR94934.
- 2',3'-Cyclic AMP + H2O -> 3 AMP + H+ in the periplasm. 2',3'-cyclic-nucleotide phosphodiesterase (AMP) (periplasm) (EC 3.1.4.16), encoded by cpdB. Rhea 27886, 27887; KEGG R03537; MetaNetX MNXR94722.
- 3 AMP + H2O -> Adenosine + Phosphate in the periplasm. 3'-nucleotidase (AMP) (periplasm) (EC 3.1.3.6), encoded by cpdB. Rhea 27901, 27899; KEGG R01562; MetaNetX MNXR94935.
- 2',3'-Cyclic GMP + H2O -> Guanosine 3 phosphate + H+ in the periplasm. 2',3'-cyclic-nucleotide phosphodiesterase (GMP) (periplasm) (EC 3.1.4.16), encoded by cpdB. Rhea 27858, 27860; KEGG R05135; MetaNetX MNXR94725.
- Guanosine 3 phosphate + H2O -> Guanosine + Phosphate in the periplasm. 3'-nucleotidase (GMP) (periplasm) (EC 3.1.3.6), encoded by cpdB. Rhea 27864, 27865; KEGG R02148; MetaNetX MNXR94936.
- AMP + ATP <-> 2 ADP in the cytosol. Adenylate kinase (EC 2.7.4.3), encoded by adk. Rhea 12975, 12973; KEGG R00127; MetaNetX MNXR95450.
- AMP + GTP <-> ADP + GDP in the cytosol. Adentylate kinase (GTP) (EC 2.7.4.10, 2.7.4.4), encoded by adk. Rhea 29865, 29863; MetaNetX MNXR95452.
- ATP -> CAMP + Diphosphate in the cytosol. Adenylate cyclase (EC 4.6.1.1), encoded by cyaA. Rhea 15389, 15390; KEGG R00089; MetaNetX MNXR95444.
- CAMP + H2O -> AMP + H+ in the cytosol. 3',5'-cyclic-nucleotide phosphodiesterase (EC 3.1.4.53, 3.1.4.17), encoded by dos. Rhea 25278, 25280; KEGG R00191; MetaNetX MNXR95886.
- ADPribose + H2O -> AMP + 2 H+ + Alpha-D-Ribose 5-phosphate in the cytosol. ADPribose diphosphatase (EC 3.6.1.13), encoded by nudE or nudF. MetaNetX MNXR95480.
- 2 ATP + H+ -> P1,P4-Bis(5'-adenosyl) tetraphosphate + Diphosphate in the cytosol. Ap4A synthetase (EC 2.7.7), encoded by lysS. Rhea 34936, 34935; MetaNetX MNXR95858.
- P1,P4-Bis(5'-adenosyl) tetraphosphate + H2O -> 2 ADP + 2 H+ in the cytosol. Ap4A hydrolase (EC 3.6.1.41), encoded by apaH. Rhea 24254, 24253; KEGG R00125; MetaNetX MNXR95856.
- P1,P5-Bis(5'-adenosyl) pentaphosphate + H2O -> ADP + ATP + 2 H+ in the cytosol. Ap5A hydrolase (EC 3.6.1.61), encoded by apaH. Rhea 30528, 30530; KEGG R09880; MetaNetX MNXR95859.
- AMP + H2O -> Adenine + Alpha-D-Ribose 5-phosphate in the cytosol. AMP nucleosidase (EC 3.2.2.4), encoded by amn. MetaNetX MNXR95827.
- Adenine + H2O + H+ -> Hypoxanthine + Ammonium in the cytosol. Adenine deaminase (EC 3.5.4.2), encoded by ade. Rhea 23690, 23689; KEGG R01244; MetaNetX MNXR95443.
- H2O + Hypoxanthine + Nicotinamide adenine dinucleotide -> H+ + Nicotinamide adenine dinucleotide - reduced + Xanthine in the cytosol. Hypoxanthine dehydrogenase (EC 1.17.1.4), encoded by xdhA and xdhB and xdhC. Rhea 24671, 24672; KEGG R01768; MetaNetX MNXR100747.
- Phosphate + Xanthosine <-> Alpha-D-Ribose 1-phosphate + Xanthine in the cytosol. Purine-nucleoside phosphorylase (Xanthosine) (EC 2.4.2.1, 2.4.2.-), encoded by xapA. Rhea 27639, 27638; KEGG R02297; MetaNetX MNXR103349.
- Phosphate + Uridine <-> Alpha-D-Ribose 1-phosphate + Uracil in the cytosol. Pyrimidine-nucleoside phosphorylase (uracil) (EC 2.4.2.3, 2.4.2.2), encoded by udp. Rhea 24391, 24388; KEGG R01876; MetaNetX MNXR103377.
- Adenosine + Phosphate <-> Adenine + Alpha-D-Ribose 1-phosphate in the cytosol. Purine-nucleoside phosphorylase (Adenosine) (EC 2.4.2.1), encoded by deoD. Rhea 27644, 27645; KEGG R01561; MetaNetX MNXR103343.
- Adenine + 5-Phospho-alpha-D-ribose 1-diphosphate -> AMP + Diphosphate in the cytosol. Adenine phosphoribosyltransferase (EC 2.4.2.8, 2.4.2.7), encoded by apt. Rhea 16610, 16612; KEGG R00190; MetaNetX MNXR95482.
- Deoxyadenosine + Phosphate <-> 2-Deoxy-D-ribose 1-phosphate + Adenine in the cytosol. Purine-nucleoside phosphorylase (Deoxyadenosine) (EC 2.4.2.1), encoded by deoD. Rhea 27743, 27742; KEGG R02557; MetaNetX MNXR103344.
- Deoxyuridine + Phosphate <-> 2-Deoxy-D-ribose 1-phosphate + Uracil in the cytosol. Deoxyuridine phosphorylase (EC 2.4.2.3, 2.4.2.1, 2.4.2.4, 2.4.2.2), encoded by deoA or deoD. Rhea 22825, 22824; KEGG R02484; MetaNetX MNXR97818.
- Deoxyguanosine + Phosphate <-> 2-Deoxy-D-ribose 1-phosphate + Guanine in the cytosol. Purine-nucleoside phosphorylase (Deoxyguanosine) (EC 2.4.2.1, 2.4.2.4), encoded by xapA or deoD. Rhea 27741, 27738; KEGG R01969; MetaNetX MNXR103346.
- Deoxyinosine + Phosphate <-> 2-Deoxy-D-ribose 1-phosphate + Hypoxanthine in the cytosol. Purine-nucleoside phosphorylase (Deoxyinosine) (EC 2.4.2.1, 2.4.2.4), encoded by xapA or deoD. Rhea 27750, 27751; KEGG R02748; MetaNetX MNXR103348.
- Phosphate + Thymidine <-> 2-Deoxy-D-ribose 1-phosphate + Thymine in the cytosol. Thymidine phosphorylase (EC 2.4.2.4, 2.4.2.2), encoded by deoA. Rhea 16040, 16038; KEGG R01570; MetaNetX MNXR104887.
- Hypoxanthine + 5-Phospho-alpha-D-ribose 1-diphosphate -> IMP + Diphosphate in the cytosol. Hypoxanthine phosphoribosyltransferase (Hypoxanthine) (EC 2.4.2.8), encoded by gpt or hpt. Rhea 17976, 17974; KEGG R01132; MetaNetX MNXR100752.
- H2O + IMP -> Inosine + Phosphate in the cytosol. 5'-nucleotidase (IMP) (EC 3.1.3.5, 3.1.3.99), encoded by surE. Rhea 27721, 27718; KEGG R01126; MetaNetX MNXR102030.
- H2O + Inosine -> Hypoxanthine + D-Ribose in the cytosol. Inosine hydrolase (EC 3.2.2.8, 3.2.2.2, 3.2.2.1), encoded by rihC. Rhea 16658, 16657; KEGG R01770; MetaNetX MNXR100844.
- Inosine + Phosphate <-> Hypoxanthine + Alpha-D-Ribose 1-phosphate in the cytosol. Purine-nucleoside phosphorylase (Inosine) (EC 2.4.2.15, 2.4.2.1), encoded by xapA or deoD. Rhea 27649, 27647; KEGG R01863; MetaNetX MNXR103347.
- Guanosine + Phosphate <-> Guanine + Alpha-D-Ribose 1-phosphate in the cytosol. Purine-nucleoside phosphorylase (Guanosine) (EC 2.4.2.15, 2.4.2.1), encoded by xapA or deoD. Rhea 13236, 13234; KEGG R02147; MetaNetX MNXR103345.
- Guanine + H2O + H+ -> Ammonium + Xanthine in the cytosol. Guanine deaminase (EC 3.5.4.3), encoded by guaD. Rhea 14665, 14667; KEGG R01676; MetaNetX MNXR100464.
- H2O + Nicotinamide adenine dinucleotide + Xanthine -> H+ + Nicotinamide adenine dinucleotide - reduced + Urate in the cytosol. Xanthine dehydrogenase (EC 1.17.1.4), encoded by xdhA and xdhB and xdhC. Rhea 16669, 16670; KEGG R02103; MetaNetX MNXR105225.
- 5-Phospho-alpha-D-ribose 1-diphosphate + Xanthine -> Diphosphate + Xanthosine 5'-phosphate in the cytosol. Xanthine phosphoribosyltransferase (EC 2.4.2.8, 2.4.2.22), encoded by gpt. Rhea 10800, 10803; KEGG R02142; MetaNetX MNXR105243.
- H2O + Xanthosine 5'-phosphate -> Phosphate + Xanthosine in the cytosol. 5'-nucleotidase (XMP) (EC 3.1.3.5), encoded by surE. Rhea 28532, 28530; KEGG R02719; MetaNetX MNXR102029.
- H2O + Xanthosine -> D-Ribose + Xanthine in the cytosol. Xanthosine hydrolase (EC 3.2.2.1), encoded by rihC. Rhea 27994, 27995; KEGG R02143; MetaNetX MNXR105245.
- Guanine + 5-Phospho-alpha-D-ribose 1-diphosphate -> GMP + Diphosphate in the cytosol. Guanine phosphoribosyltransferase (EC 2.4.2.8, 2.4.2.7, 2.4.2.22), encoded by gpt or hpt. Rhea 25427, 25426; KEGG R01229; MetaNetX MNXR100409.
- ATP + GMP <-> ADP + GDP in the cytosol. Guanylate kinase (GMP:ATP) (EC 2.7.4.8), encoded by gmk. Rhea 20783, 20782; KEGG R00332; MetaNetX MNXR100144.
- GMP + H2O -> Guanosine + Phosphate in the cytosol. 5'-nucleotidase (GMP) (EC 3.1.3.5), encoded by surE. Rhea 27715, 27716; KEGG R01227; MetaNetX MNXR100381.
- ATP + Guanosine -> ADP + GMP + H+ in the cytosol. Guanosine kinase (EC 2.7.1.73), encoded by gsk. Rhea 27711, 27710; KEGG R01228; MetaNetX MNXR100432.
- ATP + Inosine -> ADP + H+ + IMP in the cytosol. Insosine kinase (EC 2.7.1.73), encoded by gsk. Rhea 21142, 21143; KEGG R01131; MetaNetX MNXR100845.
- 5,6-dihydrouracil + Nicotinamide adenine dinucleotide <-> H+ + Nicotinamide adenine dinucleotide - reduced + Uracil in the cytosol. Dihydrouracil dehydrogenase (NAD) (EC 1.3.1.1), encoded by yeiA and yeiT. Rhea 20189, 20192; KEGG R00977; MetaNetX MNXR97816.
- H+ + Nicotinamide adenine dinucleotide - reduced + O2 + Uracil -> Nicotinamide adenine dinucleotide + Ureidoacrylate peracid in the cytosol. Pyrimidine oxygenase, encoded by ycdM and ycdH. MetaNetX MNXR103383.
- H2O + Ureidoacrylate peracid -> Carbamate + H+ + Peroxyaminoacrylate in the cytosol. Peroxyureidoacrylate hydrolase (EC 3.5.1.110), encoded by ycdL. Rhea 31592, 31594; KEGG R09947; MetaNetX MNXR105143.
- Carbamate + 2 H+ -> CO2 + Ammonium in the cytosol. Carbamate deaminase (EC 4.2.1.104, 3.5.1.110), spontaneous (no gene). Rhea 15652, 15651; KEGG R07316; MetaNetX MNXR96481.
- Nicotinamide adenine dinucleotide - reduced + Peroxyaminoacrylate -> 3-Aminoacrylate + H2O + Nicotinamide adenine dinucleotide in the cytosol. Peroxyaminoacrylate reductase, encoded by ycdK. MetaNetX MNXR103056.
- 3-Aminoacrylate + H2O + H+ -> Malonate semialdehyde + Ammonium in the cytosol. 3-aminoacrylate hydrolase (EC 3.5.1.-), encoded by rarA. Rhea 34948, 34947; KEGG R09983; MetaNetX MNXR94854.
- H+ + Malonate semialdehyde + Nicotinamide adenine dinucleotide phosphate - reduced -> 3-Hydroxypropanoate + Nicotinamide adenine dinucleotide phosphate in the cytosol. Malonic semialdehyde reductase (EC 1.1.1.298, 1.1.1.-), encoded by ycdI or ydfG. Rhea 26439, 26438; KEGG R09289; MetaNetX MNXR101737.
- 5-Phospho-alpha-D-ribose 1-diphosphate + Uracil -> Diphosphate + UMP in the cytosol. Uracil phosphoribosyltransferase (EC 2.4.2.9), encoded by upp. Rhea 13018, 13019; KEGG R00966; MetaNetX MNXR105142.
- H2O + UMP -> Phosphate + Uridine in the cytosol. 5'-nucleotidase (UMP) (EC 3.1.3.5), encoded by surE or yjjG. Rhea 29362, 29360; KEGG R00963; MetaNetX MNXR102032.
- GTP + Uridine -> GDP + H+ + UMP in the cytosol. Uridine kinase (GTP:Uridine) (EC 2.7.1.48), encoded by udk. Rhea 27650, 27651; KEGG R00968; MetaNetX MNXR105163.
- ATP + UMP <-> ADP + UDP in the cytosol. UMP kinase (EC 2.7.4.4, 2.7.4.22, 2.7.4.14), encoded by cmk or pyrH. Rhea 24400, 24402; KEGG R00158; MetaNetX MNXR105118.
- CMP + H2O -> Cytosine + Alpha-D-Ribose 5-phosphate in the cytosol. CMP nucleosidase (EC 3.2.2.10), no gene assigned. MetaNetX MNXR96804.
- Cytosine + H2O + H+ -> Ammonium + Uracil in the cytosol. Cytosine deaminase (EC 3.5.4.1), encoded by codA. Rhea 20605, 20606; KEGG R00974; MetaNetX MNXR96927.
- ATP + CMP <-> ADP + CDP in the cytosol. Cytidylate kinase (CMP) (EC 2.7.4.25, 2.7.4.14), encoded by cmk. Rhea 11603, 11601; KEGG R00512; MetaNetX MNXR97047.
- ATP + CDP <-> ADP + CTP in the cytosol. Nucleoside-diphosphate kinase (ATP:CDP) (EC 2.7.4.6), encoded by ndk or adk. Rhea 25240, 25239; KEGG R00570; MetaNetX MNXR101936.
- CTP + H2O -> CDP + H+ + Phosphate in the cytosol. Nucleoside-triphosphatase (CTP) (EC 3.6.1.5, 3.6.1.15), encoded by rsgA. Rhea 29389, 29387; KEGG R00569; MetaNetX MNXR102045.
- CDP + Reduced thioredoxin -> DCDP + H2O + Oxidized thioredoxin in the cytosol. Ribonucleoside-diphosphate reductase (CDP) (EC 1.17.4.1), encoded by ((nrdA and nrdB) and trxA) or ((nrdA and nrdB) and trxC). KEGG R02024; MetaNetX MNXR104064.
- ATP + DCMP <-> ADP + DCDP in the cytosol. Cytidylate kinase (dCMP) (EC 2.7.4.13, 2.7.4.14, 2.7.4.25), encoded by cmk. Rhea 25096, 25094; KEGG R01665; MetaNetX MNXR97053.
- ATP + DCDP <-> ADP + DCTP in the cytosol. Nucleoside-diphosphate kinase (ATP:dCDP) (EC 2.7.4.6), encoded by adk or ndk. Rhea 27678, 27681; KEGG R02326; MetaNetX MNXR101939.
- DCTP + H2O + H+ -> DUTP + Ammonium in the cytosol. DCTP deaminase (EC 3.5.4.13), encoded by dcd. Rhea 22683, 22681; KEGG R02325; MetaNetX MNXR97201.
- DUTP + H2O -> DUMP + H+ + Diphosphate in the cytosol. DUTP diphosphatase (EC 3.6.1.-, 3.6.1.23, 3.6.1.9), encoded by dut or yfaO. Rhea 10251, 10249; KEGG R02100; MetaNetX MNXR97822.
- DUMP + H2O -> Deoxyuridine + Phosphate in the cytosol. 5'-nucleotidase (dUMP) (EC 3.1.3.5, 3.1.3.89), encoded by yfbR or surE or yjjG. Rhea 29358, 29355; KEGG R02102; MetaNetX MNXR102028.
- ATP + Deoxyuridine -> ADP + DUMP + H+ in the cytosol. Deoxyuridine kinase (ATP:Deoxyuridine) (EC 2.7.1.145, 2.7.1.21), encoded by tdk. Rhea 28209, 28206; KEGG R02099; MetaNetX MNXR97817.
- DUMP + 5,10-Methylenetetrahydrofolate -> 7,8-Dihydrofolate + DTMP in the cytosol. Thymidylate synthase (EC 2.1.1.45), encoded by thyA. Rhea 12106, 12104; KEGG R02101; MetaNetX MNXR104889.
- ATP + DTMP <-> ADP + DTDP in the cytosol. DTMP kinase (EC 2.7.4.13, 2.7.4.12, 2.7.4.9), encoded by tmk. Rhea 13520, 13518; KEGG R02094; MetaNetX MNXR97804.
- ATP + DTDP <-> ADP + DTTP in the cytosol. Nucleoside-diphosphate kinase (ATP:dTDP) (EC 2.7.4.6), encoded by adk or ndk. Rhea 27682, 27684; KEGG R02093; MetaNetX MNXR101937.
- DTTP + H2O -> DTMP + H+ + Diphosphate in the cytosol. Nucleoside triphosphate pyrophosphorylase (dttp) (EC 3.6.1.19, 3.6.1.9), encoded by mazG or yfaO. Rhea 28537, 28534; KEGG R11323; MetaNetX MNXR97809.
- DTMP + H2O -> Phosphate + Thymidine in the cytosol. 5'-nucleotidase (dTMP) (EC 3.1.3.35, 3.1.3.89, 3.1.3.5), encoded by yfbR or surE or yjjG. Rhea 11081, 11083; KEGG R01569; MetaNetX MNXR102035.
- ATP + Thymidine -> ADP + DTMP + H+ in the cytosol. Thymidine kinase (ATP:thymidine) (EC 2.7.1.145, 2.7.1.21), encoded by tdk. Rhea 19130, 19132; KEGG R01567; MetaNetX MNXR104885.
- ATP + DUMP <-> ADP + DUDP in the cytosol. Uridylate kinase (dUMP) (EC 2.7.4.13, 2.7.4.4, 2.7.4.9), encoded by pyrH. Rhea 30658, 30655; KEGG R02098; MetaNetX MNXR105160.
- ATP + DUDP <-> ADP + DUTP in the cytosol. Nucleoside-diphosphate kinase (ATP:dUDP) (EC 2.7.4.6), encoded by ndk or adk. Rhea 28584, 28583; KEGG R02331; MetaNetX MNXR101938.
- DCTP + H2O -> DCMP + H+ + Diphosphate in the cytosol. Nucleoside triphosphate pyrophosphorylase (dctp) (EC 3.6.1.9, 3.6.1.12, 3.6.1.65), encoded by mazG or yfaO or nudG. Rhea 22637, 22636; KEGG R01668; MetaNetX MNXR97203.
- DCMP + H2O -> Deoxycytidine + Phosphate in the cytosol. 5'-nucleotidase (dCMP) (EC 3.1.3.5, 3.1.3.89), encoded by surE or yfbR. Rhea 29364, 29365; KEGG R01664; MetaNetX MNXR102033.
- Deoxycytidine + H2O + H+ -> Deoxyuridine + Ammonium in the cytosol. Deoxycytidine deaminase (EC 3.5.4.5), encoded by cdd. Rhea 13436, 13434; KEGG R02485; MetaNetX MNXR97207.
- CDP + Glutaredoxin (reduced) -> DCDP + Glutaredoxin (oxidized) + H2O in the cytosol. Ribonucleoside-diphosphate reductase (CDP) (glutaredoxin), encoded by (grxA and (nrdE and nrdF)) or (grxC and (nrdE and nrdF)) or (ydhD and (nrdE and nrdF)) or (grxB and (nrdE and nrdF)). MetaNetX MNXR104065.
- CTP + H2O -> CMP + H+ + Diphosphate in the cytosol. Nucleoside triphosphate pyrophosphorylase (ctp) (EC 3.6.1.8, 3.6.1.9, 3.6.1.65), encoded by nudG or mazG. Rhea 27765, 27763; KEGG R00515; MetaNetX MNXR102053.
- CTP + 2 Flavodoxin reduced + 2 H+ -> DCTP + 2 Flavodoxin semi oxidized + H2O in the cytosol. Ribonucleoside-triphosphate reductase (CTP) (flavodoxin), encoded by (fldA and fpr and nrdD and nrdG) or (fldB and fpr and nrdD and nrdG) or (fldA and nrdD) or (fldB and nrdD). MetaNetX MNXR104078.
- ATP + H2O + H+ -> ITP + Ammonium in the cytosol. ATP amine hydrolysis (spontaneous) (EC 3.5.4.17, 3.5.4.18), spontaneous (no gene). Rhea 13038, 13040; KEGG R00088; MetaNetX MNXR96130.
- AMP + ITP <-> ADP + IDP in the cytosol. Adentylate kinase (ITP), encoded by adk. Rhea 29868, 29870; MetaNetX MNXR95453.
- H2O + ITP -> H+ + IDP + Phosphate in the cytosol. Nucleoside-triphosphatase (ITP) (EC 3.6.1.5), encoded by rsgA or yjjX. Rhea 28331, 28332; KEGG R00719; MetaNetX MNXR100892.
- H2O + ITP -> H+ + IMP + Diphosphate in the cytosol. Nucleoside triphosphate pyrophosphorylase (itp) (EC 3.6.1.8, 3.6.1.-, 3.6.1.9), encoded by yggV. Rhea 29399, 29402; KEGG R00720; MetaNetX MNXR102056.
- P1,P4-Bis(5'-guanosyl) tetraphosphate + H2O -> 2 GDP + 2 H+ in the cytosol. Gp4G hydrolase, encoded by apaH. Rhea 30204, 30205; MetaNetX MNXR100398.
- GTP + H2O + H+ -> Ammonium + XTP in the cytosol. GTP amine hydrolysis (spontaneous), spontaneous (no gene). MetaNetX MNXR100459.
- H2O + XTP -> H+ + Phosphate + XDP in the cytosol. Nucleoside-triphosphatase (XTP) (EC 3.6.1), encoded by yjjX. Rhea 28406, 28409; MetaNetX MNXR102041.
- H2O + XTP -> H+ + Diphosphate + Xanthosine 5'-phosphate in the cytosol. Nucleoside triphosphate pyrophosphorylase (xtp) (EC 3.6.1.66, 3.6.1.-), encoded by yggV. Rhea 28613, 28610; KEGG R02720; MetaNetX MNXR102051.
- GTP -> 3',5'-Cyclic GMP + Diphosphate in the cytosol. Guanylate cyclase (EC 4.6.1.2, 4.6.1.1), no gene assigned. Rhea 13668, 13667; KEGG R00434; MetaNetX MNXR100463.
- 3',5'-Cyclic GMP + H2O -> GMP + H+ in the cytosol. 3',5'-cyclic-nucleotide phosphodiesterase (EC 3.1.4.35, 3.1.4.17), encoded by dos. Rhea 16957, 16958; KEGG R01234; MetaNetX MNXR100078.
- ATP + GDP <-> ADP + GTP in the cytosol. Nucleoside-diphosphate kinase (ATP:GDP) (EC 2.7.4.6), encoded by adk or ndk. Rhea 27689, 27686; KEGG R00330; MetaNetX MNXR96119.
- ATP + UDP <-> ADP + UTP in the cytosol. Nucleoside-diphosphate kinase (ATP:UDP) (EC 2.7.4.6), encoded by adk or ndk. Rhea 25101, 25098; KEGG R00156; MetaNetX MNXR101935.
- H2O + UTP -> H+ + Diphosphate + UMP in the cytosol. Nucleoside triphosphate pyrophosphorylase (utp) (EC 3.6.1.8, 3.6.1.9), encoded by mazG. Rhea 29397, 29398; KEGG R00662; MetaNetX MNXR102055.
- 2 Flavodoxin reduced + 2 H+ + UTP -> DUTP + 2 Flavodoxin semi oxidized + H2O in the cytosol. Ribonucleoside-triphosphate reductase (UTP) (flavodoxin), encoded by (fldA and fpr and nrdD and nrdG) or (fldB and fpr and nrdD and nrdG) or (fldA and nrdD) or (fldB and nrdD). MetaNetX MNXR104081.
- H2O + Xanthosine 5'-phosphate -> Phosphate + Xanthosine in the periplasm. 5'-nucleotidase (XMP) (EC 3.1.3.5), encoded by ushA or aphA. Rhea 28532, 28530; KEGG R02719; MetaNetX MNXR102029.
- H2O + IMP -> Inosine + Phosphate in the periplasm. 5'-nucleotidase (IMP) (EC 3.1.3.5, 3.1.3.99), encoded by ushA or aphA. Rhea 27721, 27718; KEGG R01126; MetaNetX MNXR102030.
- DIMP C10H12N4O7P + H2O -> Deoxyinosine + Phosphate in the periplasm. 5'-nucleotidase (dIMP) (periplasm), encoded by ushA or aphA. Rhea 29386, 29384; MetaNetX MNXR102031.
- DUMP + H2O -> Deoxyuridine + Phosphate in the periplasm. 5'-nucleotidase (dUMP) (EC 3.1.3.5, 3.1.3.89), encoded by ushA or aphA. Rhea 29358, 29355; KEGG R02102; MetaNetX MNXR102028.
- H2O + UMP -> Phosphate + Uridine in the periplasm. 5'-nucleotidase (UMP) (EC 3.1.3.5), encoded by ushA or aphA. Rhea 29362, 29360; KEGG R00963; MetaNetX MNXR102032.
- DCMP + H2O -> Deoxycytidine + Phosphate in the periplasm. 5'-nucleotidase (dCMP) (EC 3.1.3.5, 3.1.3.89), encoded by ushA or aphA. Rhea 29364, 29365; KEGG R01664; MetaNetX MNXR102033.
- CMP + H2O -> Cytidine + Phosphate in the cytosol. 5'-nucleotidase (CMP) (EC 3.1.3.5, 3.1.3.91), encoded by surE. Rhea 29370, 29368; KEGG R00511; MetaNetX MNXR102034.
- Cytidine + H2O + H+ -> Ammonium + Uridine in the cytosol. Cytidine deaminase (EC 3.5.4.5), encoded by cdd. Rhea 16069, 16070; KEGG R01878; MetaNetX MNXR97039.
- Cytidine + GTP -> CMP + GDP + H+ in the cytosol. Cytidine kinase (GTP) (EC 2.7.1.48, 2.7.1.213), encoded by udk. Rhea 28165, 28164; KEGG R00517; MetaNetX MNXR97042.
- CMP + H2O -> Cytidine + Phosphate in the periplasm. 5'-nucleotidase (CMP) (EC 3.1.3.5, 3.1.3.91), encoded by ushA or aphA. Rhea 29370, 29368; KEGG R00511; MetaNetX MNXR102034.
- ATP + H+ + Nicotinate D-ribonucleotide <-> Deamino-NAD+ + Diphosphate in the cytosol. Nicotinate-nucleotide adenylyltransferase (EC 2.7.7.18, 2.7.7.1), encoded by nadD. Rhea 22863, 22861; KEGG R03005; MetaNetX MNXR101978.
- DTMP + H2O -> Phosphate + Thymidine in the periplasm. 5'-nucleotidase (dTMP) (EC 3.1.3.35, 3.1.3.89, 3.1.3.5), encoded by ushA or aphA. Rhea 11081, 11083; KEGG R01569; MetaNetX MNXR102035.
- DAMP + H2O -> Deoxyadenosine + Phosphate in the periplasm. 5'-nucleotidase (dAMP) (EC 3.1.3.5, 3.1.3.89), encoded by ushA or aphA. Rhea 29371, 29374; KEGG R02088; MetaNetX MNXR102036.
- AMP + H2O -> Adenosine + Phosphate in the cytosol. 5'-nucleotidase (AMP) (EC 3.1.3.5), encoded by surE. Rhea 29376, 29378; KEGG R00183; MetaNetX MNXR102037.
- Adenosine + H2O + H+ -> Inosine + Ammonium in the cytosol. Adenosine deaminase (EC 3.5.4.4), encoded by add. Rhea 24411, 24408; KEGG R01560; MetaNetX MNXR95432.
- Adenosine + ATP -> ADP + AMP + H+ in the cytosol. Adenosine kinase (EC 2.7.1.74, 2.7.1.20), encoded by adk. Rhea 20827, 20824; KEGG R00185; MetaNetX MNXR95456.
- AMP + H2O -> Adenosine + Phosphate in the periplasm. 5'-nucleotidase (AMP) (EC 3.1.3.5), encoded by ushA or aphA. Rhea 29376, 29378; KEGG R00183; MetaNetX MNXR102037.
- DGMP + H2O -> Deoxyguanosine + Phosphate in the periplasm. 5'-nucleotidase (dGMP) (EC 3.1.3.5, 3.1.3.89), encoded by ushA or aphA. Rhea 29382, 29380; KEGG R01968; MetaNetX MNXR102038.
- GMP + H2O -> Guanosine + Phosphate in the periplasm. 5'-nucleotidase (GMP) (EC 3.1.3.5), encoded by ushA or aphA. Rhea 27715, 27716; KEGG R01227; MetaNetX MNXR100381.
- GTP + H2O -> GDP + H+ + Phosphate in the cytosol. Nucleoside-triphosphatase (GTP) (EC 3.6.1.5, 3.6.5.5, 3.6.1.15, 3.6.5.3, 3.6.5.1, 3.6.5.2, 3.6.5.6, 3.6.5.4), encoded by rsgA. Rhea 19669, 19671; KEGG R00335; MetaNetX MNXR102043.
- GTP + H2O -> GDP + H+ + Phosphate in the periplasm. Nucleoside-triphosphatase (GTP) (periplasm) (EC 3.6.1.5, 3.6.5.5, 3.6.1.15, 3.6.5.3, 3.6.5.1, 3.6.5.2, 3.6.5.6, 3.6.5.4), encoded by appA. Rhea 19669, 19671; KEGG R00335; MetaNetX MNXR102043.
- GTP + H2O -> GMP + H+ + Diphosphate in the cytosol. Nucleoside triphosphate pyrophosphorylase (gtp) (EC 3.6.1.8, 3.6.1.-, 3.6.1.9), encoded by mutT or mazG. Rhea 29391, 29392; KEGG R00426; MetaNetX MNXR102052.
- ATP + H2O -> AMP + H+ + Diphosphate in the cytosol. Nucleoside triphosphate pyrophosphorylase (atp) (EC 3.6.1.8, 3.6.1.9), encoded by mazG. Rhea 14248, 14247; KEGG R00087; MetaNetX MNXR102054.
- GTP + H2O -> Guanosine + Inorganic triphosphate in the cytosol. Nucleoside triphosphate tripolyhydrolase, encoded by dgt. Rhea 30562, 30559; MetaNetX MNXR102058.
- Reduced thioredoxin + UDP -> DUDP + H2O + Oxidized thioredoxin in the cytosol. Ribonucleoside-diphosphate reductase (UDP) (EC 1.17.4.1), encoded by ((nrdA and nrdB) and trxA) or ((nrdA and nrdB) and trxC). KEGG R02018; MetaNetX MNXR104066.
- Glutaredoxin (reduced) + UDP -> DUDP + Glutaredoxin (oxidized) + H2O in the cytosol. Ribonucleoside-diphosphate reductase (UDP) (glutaredoxin), encoded by (grxA and (nrdE and nrdF)) or (grxB and (nrdE and nrdF)) or (grxC and (nrdE and nrdF)) or (ydhD and (nrdE and nrdF)). MetaNetX MNXR104067.
- ATP + 2 Flavodoxin reduced + 2 H+ -> DATP + 2 Flavodoxin semi oxidized + H2O in the cytosol. Ribonucleoside-triphosphate reductase (ATP) (flavodoxin), encoded by (fldA and fpr and nrdD and nrdG) or (fldB and fpr and nrdD and nrdG) or (fldA and nrdD) or (fldB and nrdD). MetaNetX MNXR104072.
- DATP + H2O + H+ -> DITP(4-) + Ammonium in the cytosol. DATP amine hydrolysis (spontaneous), spontaneous (no gene). MetaNetX MNXR97174.
- DITP(4-) + H2O -> DIDP; 2'-deoxyinosine-5'-diphosphate(3-) + H+ + Phosphate in the cytosol. Nucleoside-triphosphatase (dITP), encoded by yjjX. Rhea 30862, 30860; MetaNetX MNXR102040.
- DITP(4-) + H2O -> DIMP C10H12N4O7P + H+ + Diphosphate in the cytosol. Nucleoside triphosphate pyrophosphorylase (ditp) (EC 3.6.1.66, 3.6.1.-), encoded by yggV. Rhea 28343, 28342; KEGG R03531; MetaNetX MNXR102050.
- DIMP C10H12N4O7P + H2O -> Deoxyinosine + Phosphate in the cytosol. 5'-nucleotidase (dIMP), encoded by yfbR or surE. Rhea 29386, 29384; MetaNetX MNXR102031.
- ATP + DADP <-> ADP + DATP in the cytosol. Nucleoside-diphosphate kinase (ATP:dADP) (EC 2.7.4.6), encoded by adk or ndk. Rhea 27675, 27674; KEGG R01137; MetaNetX MNXR101940.
- DATP + H2O -> DAMP + H+ + Diphosphate in the cytosol. Nucleoside triphosphate pyrophosphorylase (datp) (EC 3.6.1.19, 3.6.1.9), encoded by mazG or nudB. Rhea 28336, 28337; MetaNetX MNXR97173.
- ATP + DAMP <-> ADP + DADP in the cytosol. Deoxyadenylate kinase (EC 2.7.4.11, 2.7.4.13, 2.7.4.3), encoded by adk. Rhea 23100, 23103; KEGG R01547; MetaNetX MNXR96117.
- DAMP + H2O -> Deoxyadenosine + Phosphate in the cytosol. 5'-nucleotidase (dAMP) (EC 3.1.3.5, 3.1.3.89), encoded by yfbR or surE. Rhea 29371, 29374; KEGG R02088; MetaNetX MNXR102036.
- Deoxyadenosine + H2O + H+ -> Deoxyinosine + Ammonium in the cytosol. Deoxyadenosine deaminase (EC 3.5.4.4), encoded by add. Rhea 28193, 28190; KEGG R02556; MetaNetX MNXR97076.
- 2 Flavodoxin reduced + GTP + 2 H+ -> DGTP + 2 Flavodoxin semi oxidized + H2O in the cytosol. Ribonucleoside-triphosphate reductase (GTP) (flavodoxin), encoded by (fldA and fpr and nrdD and nrdG) or (fldB and fpr and nrdD and nrdG) or (fldA and nrdD) or (fldB and nrdD). MetaNetX MNXR104075.
- ATP + DGDP <-> ADP + DGTP in the cytosol. Nucleoside-diphosphate kinase (ATP:dGDP) (EC 2.7.4.6), encoded by adk or ndk. Rhea 27692, 27690; KEGG R01857; MetaNetX MNXR96118.
- DGTP + H2O -> DGMP + H+ + Diphosphate in the cytosol. Nucleoside triphosphate pyrophosphorylase (dgtp) (EC 3.6.1.-, 3.6.1.19, 3.6.1.9), encoded by mutT or mazG. Rhea 28364, 28363; KEGG R01855; MetaNetX MNXR102049.
- ATP + DGMP <-> ADP + DGDP in the cytosol. Deoxyguanylate kinase (dGMP:ATP) (EC 2.7.4.13, 2.7.4.12, 2.7.4.8), encoded by gmk. Rhea 12697, 12699; KEGG R02090; MetaNetX MNXR97320.
- DGMP + H2O -> Deoxyguanosine + Phosphate in the cytosol. 5'-nucleotidase (dGMP) (EC 3.1.3.5, 3.1.3.89), encoded by yfbR or surE. Rhea 29382, 29380; KEGG R01968; MetaNetX MNXR102038.
- DGTP + H2O -> Deoxyguanosine + Inorganic triphosphate in the cytosol. Nucleoside triphosphate tripolyhydrolase (EC 3.1.5.1), encoded by dgt. Rhea 15196, 15195; KEGG R01856; MetaNetX MNXR102057.
- ADP + Reduced thioredoxin -> DADP + H2O + Oxidized thioredoxin in the cytosol. Ribonucleoside-diphosphate reductase (ADP) (EC 1.17.4.1), encoded by ((nrdA and nrdB) and trxC) or ((nrdA and nrdB) and trxA). KEGG R02017; MetaNetX MNXR104060.
- ADP + Glutaredoxin (reduced) -> DADP + Glutaredoxin (oxidized) + H2O in the cytosol. Ribonucleoside-diphosphate reductase (ADP) (glutaredoxin), encoded by (grxB and (nrdE and nrdF)) or (grxC and (nrdE and nrdF)) or (ydhD and (nrdE and nrdF)) or (grxA and (nrdE and nrdF)). MetaNetX MNXR104061.
- GDP + Reduced thioredoxin -> DGDP + H2O + Oxidized thioredoxin in the cytosol. Ribonucleoside-diphosphate reductase (GDP) (EC 1.17.4.1), encoded by ((nrdA and nrdB) and trxA) or ((nrdA and nrdB) and trxC). KEGG R02019; MetaNetX MNXR104062.
- GDP + Glutaredoxin (reduced) -> DGDP + Glutaredoxin (oxidized) + H2O in the cytosol. Ribonucleoside-diphosphate reductase (GDP) (glutaredoxin), encoded by (grxA and (nrdE and nrdF)) or (grxC and (nrdE and nrdF)) or (grxB and (nrdE and nrdF)) or (ydhD and (nrdE and nrdF)). MetaNetX MNXR104063.

Genes: cpdB, rarA, add, ade, adk, cyaA, nudE, nudF, apt, apaH, lysS, amn, codA, dcd, cdd, udk, cmk, gmk, dut, yfaO, tmk, yeiA, yeiT, tdk, deoA, deoD, gsk, guaD, gpt, hpt, xdhA, xdhB, xdhC, rihC, ycdI, ydfG, ndk, yfbR, surE, yjjG, ushA, aphA, nadD, rsgA, yjjX, appA, mutT, mazG, yggV, nudG, nudB, dgt, dos, ycdK, udp, ycdM, ycdH, xapA, nrdA, nrdB, trxA, trxC, grxA, nrdE, nrdF, grxC, ydhD, grxB, fldA, fpr, nrdD, nrdG, fldB, thyA, pyrH, upp, ycdL